MNXR130051: aldose reductase

Reaction: 3-Bromobenzaldehyde (MNXM164215) + H(+) (MNXM1) + NADPH (MNXM738702) = 3-Bromobenzyl alcohol (MNXM164216) + NADP(+) (MNXM5)
Mass and charge balanced.
Compounds:
- 3-Bromobenzaldehyde (MNXM164215; sabiorkM:25837), C7H5BrO, charge 0, SMILES O=CC1=CC(Br)=CC=C1
- H(+) (MNXM1; mnx:PROTON), H, charge 1, SMILES [H+]
- NADPH (MNXM738702; chebi:57783), C21H26N7O17P3, charge -4, SMILES NC(=O)C1=CN([C@@H]2O[C@H](COP(=O)([O-])OP(=O)([O-])OC[C@H]3O[C@@H](N4C=NC5=C4N=CN=C5N)[C@H](OP(=O)([O-])[O-])[C@@H]3O)[C@@H](O)[C@H]2O)C=CC1
- 3-Bromobenzyl alcohol (MNXM164216; sabiorkM:25857), C7H7BrO, charge 0, SMILES OCC1=CC(Br)=CC=C1
- NADP(+) (MNXM5; chebi:58349), C21H25N7O17P3, charge -3, SMILES NC(=O)C1=CC=C[N+]([C@@H]2O[C@H](COP(=O)([O-])OP(=O)([O-])OC[C@H]3O[C@@H](N4C=NC5=C4N=CN=C5N)[C@H](OP(=O)([O-])[O-])[C@@H]3O)[C@@H](O)[C@H]2O)=C1
EC numbers: 1.1.1.21 (aldose reductase)

The same reaction in each source database:
- SABIO-RK 10798: H+ + NADPH + 3-Bromobenzaldehyde = NADP+ + 3-Bromobenzyl alcohol
